Ortholog: MerR family transcriptional regulator, repressor of blue light- and temperature-responsive genes
KEGG ortholog K21972
Symbol: bluR

## Functional classification
  KEGG Orthology (KO) > Brite Hierarchies > Protein families: genetic information processing > Transcription factors
  Transcription factors > Prokaryotic type > Helix-turn-helix > MerR family

## Genes in model organisms
  Escherichia coli K-12 MG1655: bluR

## Cross-references
  COG: COG0789

## References
  Tschowri N et al. The BLUF-EAL protein YcgF acts as a direct anti-repressor in a blue-light response of Escherichia coli. Genes Dev 23:522-34 (2009) doi:10.1101/gad.499409
